N-(2,6-diethylphenyl)-2-chloroacetamide (Homo sapiens): relations recorded in Comparative Toxicogenomics Database

N-(2,6-diethylphenyl)-2-chloroacetamide is produced from alachlor.